L-lysine biosynthesis via DAP pathway in Gluconacetobacter diazotrophicus (strain ATCC 49037 / DSM 5601 / CCUG 37298 / CIP 103539 / LMG 7603 / PAl5)

Class: Amino-acid biosynthesis

Sub-pathway: (S)-tetrahydrodipicolinate from L-aspartate
Step 3 of 4: 4-hydroxy-tetrahydrodipicolinate synthase, gene dapA (GDI1879), UniProt A9HIW2, EC 4.3.3.7
  L-aspartate 4-semialdehyde + pyruvate = (2S,4S)-4-hydroxy-2,3,4,5-tetrahydrodipicolinate + H2O + H(+) [RHEA:34171]
  Location: Cytoplasm
  Evidence for the pathway: by sequence model
Step 4 of 4: 4-hydroxy-tetrahydrodipicolinate reductase, gene dapB (GDI1260), UniProt A9HE99, EC 1.17.1.8
  (S)-2,3,4,5-tetrahydrodipicolinate + NAD(+) + H2O = (2S,4S)-4-hydroxy-2,3,4,5-tetrahydrodipicolinate + NADH + H(+) [RHEA:35323]
  (S)-2,3,4,5-tetrahydrodipicolinate + NADP(+) + H2O = (2S,4S)-4-hydroxy-2,3,4,5-tetrahydrodipicolinate + NADPH + H(+) [RHEA:35331]
  Location: Cytoplasm
  Evidence for the pathway: by sequence model

Sub-pathway: LL-2,6-diaminopimelate from (S)-tetrahydrodipicolinate (succinylase route)
Step 3 of 3: Succinyl-diaminopimelate desuccinylase, gene dapE (GDI2131), UniProt A9HKR2, EC 3.5.1.18
  N-succinyl-(2S,6S)-2,6-diaminopimelate + H2O = (2S,6S)-2,6-diaminopimelate + succinate [RHEA:22608]
  Cofactors: Zn(2+), Co(2+)
  Function: Catalyzes the hydrolysis of N-succinyl-L,L-diaminopimelic acid (SDAP), forming succinate and LL-2,6-diaminopimelate (DAP), an intermediate involved in the bacterial biosynthesis of lysine and meso-diaminopimelic acid, an essential component of bacterial cell walls.
  Evidence for the pathway: by sequence model
